Arginine and Proline Metabolism

Organism: Mycoplasma genitalium G37
Source: MgenCyc 16.0

Steps:
1. coenzyme A [c] + acyl carrier protein [c] => hydrogen ion [c] + holo acyl carrier protein [c] + Adenosine 3',5'-bisphosphate [c] (EC 2.7.8.7; AcpS)
   enzyme: acyl-carrier protein synthase, encoded by holo-(acyl-carrier-protein) synthase (MG_482); located in c
2. carbamoyl phosphate [c] + ornithine [c] <=> L-citrulline [c] + hydrogen ion [c] + phosphate [c] (EC 2.1.3.3; ArgF)
   no enzyme is linked to this step in the database

Genes (1): holo-(acyl-carrier-protein) synthase

Identifier: ARG_PRO_METABOLISM
Pathway class: Pathway
